Regulon: MIG2 regulon (part 1 of 2)
Species: Candida albicans SC5314
Database: YEASTRACT+
Systematic name: C2_10540W_A
Product: uncharacterized protein
Targets: 3392 genes: 0 with DNA binding evidence, 3392 with expression evidence, 0 with both
Sign: positive means that the factor raises the gene's expression

RNA-seq - wt vs TF mutant (indirect evidence; PMID 31961865). Strain SN250. Condition: YPD growth, 37.C. Genes positively regulated (2):
BMT4, C7_02280W_A

NanoString wt vs TF mutant (indirect evidence; PMID 31961865). Strain SN152. Condition: YPG growth at 37.C. Genes negatively regulated (24):
MIG2, SAK1, CAN2, CTN3, ENO1, FBP1, FOX2, GAL1, GAL10, GAL4, HGT1, HGT10, HGT16, HGT2, ICL1, JEN2, MAL31, MIG1, MLS1, PCK1, PXP2, SNF1, SUT1, TRY4

RNA-seq - wt vs TF mutant (indirect evidence; PMID 31961865). Strain SN250. Condition: YPD growth, 37.C. Genes negatively regulated (7):
C3_00190W_A, C7_04320W_A, C2_06060C_A, C2_09120C_A, C3_07870W_A, C1_06140C_A, C3_07980C_A

RNA-seq analysis - WT vs TF Deletion (indirect evidence; PMID 31961865). Strain CW542. Condition: Grown in a YPD medium for 4 h shaking at 225 rpm at 37°C. Transcription factor gene deletion. Genes negatively regulated (1183):
AAF1, AAT21, ABD1, ABP1, ACF2, ACH1, ACO1, ACS1, ADAEC, ADE13, ADE2, ADH2, ADH5, ADO1, AFG3, AGT1, AGO1, AHP1, AKL1, ALD5, ALD6, ALG9, ALK2, ALK6, ALR1,
ALS2, ALS3, ALS5, ALS6, ALT1, AMS1, ANT1, APC1, APE2, APG7, ARD, ARE2, ARP2, ATC1, ATO2, ATO9, ATP16, ATP17, ATP2, ATP4, ATP9, AUR1, AYR1, AYR2, BBC1,
BCR1, BCY1, BET2, BGL22, BIO2, BIO32, BLP1, BMT1, BMT7, BMT8, BNA4, BNI4, BNR1, BOI2, BPH1, BRG1, C1_00100C_A, C1_00210C_A, C1_00310W_A, C1_00420W_A, ATG18, C1_00510W_A, C1_00570C_A, C1_00580W_A, C1_00880W_A,
C1_01040W_A, C1_01220C_A, HOT1, C1_01490W_A, C1_01840C_A, C1_02040C_A, C1_02240W_A, C1_02270C_A, C1_02320C_A, C1_02440C_A, RSC2, C1_02760W_A, C1_02780W_A, C1_02890C_A, TCB3, C1_03150C_A, C1_03330C_A, C1_03440C_A, SIP3, C1_03490W_A, C1_03510C_A, C1_03720C_A, C1_03940W_A, C1_04430C_A, C1_04440W_A,
C1_04460C_A, C1_04590W_A, C1_04640W_A, C1_04700C_A, C1_04980C_A, C1_05160C_A, C1_05200C_A, C1_05370C_A, C1_05400C_A, C1_05670W_A, C1_05720W_A, C1_05920W_A, C1_05930C_A, C1_05990C_A, C1_06190C_A, C1_06300W_A, C1_06600W_A, C1_06840C_A, C1_06890C_A, C1_06920C_A, C1_06980C_A, C1_07040C_A, RTT102, C1_07220W_A, C1_07320W_A,
C1_07530W_A, C1_07650W_A, C1_07840W_A, OSH2, C1_08340C_A, C1_08390C_A, C1_08770W_A, C1_08970W_A, C1_09060C_A, EFR3, C1_09440W_A, C1_09470C_A, C1_09650W_A, C1_10090C_A, C1_10130W_A, C1_10240C_A, C1_10310W_A, C1_10510W_A, C1_10520W_A, TCB1, C1_10730W_A, C1_10840C_A, C1_10920W_A, C1_11010C_A, C1_11020W_A,
C1_11200W_A, C1_11290W_A, C1_11300C_A, C1_11430W_A, C1_11510C_A, C1_11690W_A, C1_11770C_A, C1_11850W_A, C1_11890W_A, C1_11950W_A, POM1, C1_12140W_A, C1_12880C_A, CGA1, C1_13500C_A, C1_13750C_A, SMF13, APL1, C1_14250C_A, C1_14320C_A, C1_14450C_A, RPN11, C1_14470W_A, C1_14500C_A, C1_14520W_A,
C2_00060C_A, C2_00110W_A, C2_00190C_A, PRP18, C2_00230W_A, C2_00270C_A, C2_00290W_A, C2_00420W_A, C2_00510W_A, C2_00620C_A, C2_00650W_A, C2_00880W_A, C2_00890W_A, ENT2, C2_01450C_A, C2_01650W_A, C2_01660C_A, C2_01720C_A, C2_01930C_A, C2_02190C_A, C2_02330W_A, C2_02580W_A, C2_02700C_A, MUD2, C2_02820C_A,
C2_03290W_A, C2_03500W_A, C2_03780C_A, C2_03910C_A, C2_03970W_A, C2_04480W_A, C2_04850C_A, C2_05170W_A, ECS2, C2_05570C_A, C2_05580W_A, C2_05640W_A, C2_05820W_A, C2_05990C_A, C2_06610C_A, C2_06630C_A, ZTA1, C2_07250C_A, C2_07270W_A, C2_07430C_A, C2_07540W_A, C2_07580W_A, C2_07630C_A, C2_07720C_A, C2_07740W_A,
C2_08090W_A, C2_08100W_A, C2_08170W_A, C2_08340C_A, C2_08390W_A, C2_08700C_A, C2_08850C_A, IRF1, RHA1, C2_09650W_A, C2_09690C_A, C2_09710C_A, C2_09820W_A, C2_09960W_A, C2_09980W_A, C2_10470C_A, C2_10600W_A, C2_10630W_A, C2_10680W_A, ORC2, C2_10820C_A, C2_10850C_A, C2_10870W_A, C3_00030C_A, C3_00100W_A,
C3_00120W_A, C3_00130C_A, C3_00140W_A, C3_00150W_A, C3_00160C_A, C3_00210C_A, C3_00230C_A, C3_00400C_A, C3_00500C_A, C3_00640W_A, C3_01060W_A, C3_01130C_A, C3_01180C_A, C3_01260C_A, C3_01800C_A, C3_02030W_A, C3_02120W_A, C3_02180C_A, C3_02190C_A, C3_02260C_A, C3_02760C_A, C3_02790W_A, C3_02890C_A, C3_02990C_A, C3_03000W_A,
C3_03080W_A, C3_03100C_A, C3_03110W_A, C3_03150W_A, C3_03190C_A, DNF1, C3_03470W_A, PHB12, C3_03760W_A, C3_03860W_A, C3_04410C_A, C3_04420W_A, C3_04450C_A, C3_04630W_A, C3_04650W_A, C3_04790W_A, C3_04800C_A, C3_04810C_A, C3_04840C_A, C3_04920C_A, C3_05150W_A, C3_05360C_A, C3_05750C_A, C3_05760W_A, C3_05880C_A,
C3_05990C_A, C3_06290W_A, C3_06370C_A, C3_06440W_A, C3_06490W_A, C3_06520C_A, C3_06730W_A, TAF12, C3_06860C_A, C3_06940W_A, C3_07100C_A, C3_07120W_A, C3_07170C_A, DRS2, C3_07280C_A, C3_07290W_A, C3_07330W_A, C3_07350W_A, C3_07370W_A, C3_07380W_A, C3_07390C_A, C3_07400W_A, C3_07420W_A, C3_07430W_A, C3_07450C_A,
C3_07460W_A, EVP1, PRP19, C3_07490W_A, C3_07540C_A, C3_07550C_A, C3_07570C_A, C3_07580W_A, C3_07590W_A, C3_07600W_A, C3_07630C_A, C3_07650C_A, RAD4, C3_07670W_A, HIR3, C3_07690C_A, C3_07700W_A, C3_07740W_A, C3_07760C_A, C3_07770C_A, C3_07800C_A, C3_07820W_A, C3_07840C_A, C3_07850W_A, C3_07880C_A,
C3_07900C_A, C3_07910W_A, C3_07920W_A, C3_07930C_A, C3_07940W_A, C4_00050W_A, C4_00070C_A, C4_00080C_A, C4_00100C_A, C4_00230W_A, C4_00250W_A, C4_00260W_A, C4_00320C_A, C4_00420C_A, C4_00490W_A, MMM1, C4_00810C_A, C4_00820W_A, C4_00950C_A, C4_01090C_A, C4_01220C_A, C4_01230C_A, C4_01300W_A, C4_01710C_A, C4_01720C_A,
C4_01930C_A, C4_01990W_A, C4_02110W_A, C4_02150C_A, C4_02190C_A, C4_02200C_A, C4_02570C_A, C4_02660W_A, C4_02690W_A, C4_02930W_A, C4_03000C_A, MGM1, C4_03050C_A, C4_03130W_A, C4_04140W_A, C4_04250W_A, C4_04330C_A, SAK1, C4_04510W_A, OMA1, C4_04620C_A, C4_04670C_A, C4_04720W_A, C4_04970C_A, C4_04980W_A,
C4_05000W_A, C4_05870C_A, C4_06430C_A, C4_06470W_A, C4_06680C_A, C4_06790W_A, C4_06810C_A, C4_07080C_A, C4_07130W_A, C4_07140W_A, C4_07200C_A, C4_07220C_A, C5_00030W_A, C5_00040C_A, C5_00060C_A, C5_00090C_A, C5_00140C_A, C5_00250C_A, C5_00260W_A, C5_00280C_A, C5_00330C_A, C5_00390C_A, C5_00550C_A, C5_00750C_A, C5_00790C_A,
C5_00800C_A, SET5, C5_01030W_A, C5_01070C_A, C5_01190W_A, C5_01220W_A, C5_01260W_A, C5_01290C_A, C5_01350W_A, C5_01470C_A, C5_01900C_A, RIB2, C5_02110W_A, C5_02140C_A, C5_02220C_A, SRG1, C5_02480W_A, C5_02560C_A, C5_02680W_A, C5_02690W_A, C5_03120W_A, C5_03140C_A, C5_03150W_A, C5_03450W_A, C5_03690W_A,
C5_03710C_A, C5_03800W_A, C5_03830C_A, C5_03870C_A, C5_03960W_A, C5_04170W_A, C5_04180W_A, C5_04260W_A, C5_04360C_A, C5_04770W_A, C5_04940W_A, C5_05130C_A, C5_05270C_A, C5_05360C_A, C5_05460C_A, C5_05510C_A, C6_00090W_A, C6_00170C_A, C6_00210W_A, C6_00240C_A, C6_00250W_A, C6_00260W_A, C6_00290W_A, C6_00310W_A, C6_00800C_A,
C6_00890W_A, C6_00980C_A, C6_01490C_A, C6_02020C_A, C6_02030C_A, SLM2, C6_02200C_A, C6_02420W_A, C6_02560W_A, C6_02650C_A, C6_02660C_A, C6_02980C_A, C6_03050C_A, C6_03240W_A, C6_03260W_A, C6_03430C_A, C6_03550C_A, C6_03880W_A, C6_03960W_A, C6_04140C_A, C6_04250W_A, C6_04440C_A, C6_04470C_A, C6_04550C_A, C6_04560W_A,
C6_04650W_A, C7_00030W_A, C7_00040C_A, C7_00060C_A, C7_00120W_A, C7_00130W_A, C7_00150W_A, C7_00230W_A, C7_00340C_A, C7_00430W_A, C7_00600C_A, C7_00630C_A, C7_00830C_A, C7_01000C_A, C7_01510W_A, MCP1, C7_01910C_A, C7_01960W_A, C7_01990C_A, C7_02010C_A, C7_02090C_A, C7_02100W_A, C7_02170C_A, DOA10, C7_03240W_A,
C7_03260C_A, C7_03270W_A, C7_03280C_A, C7_03480W_A, C7_03620C_A, C7_03830C_A, C7_03860W_A, C7_04210C_A, C7_04280C_A, C7_04310C_A, C7_04340C_A, CAN2, CAP1, CAR2, CAS1, CAS4, CAT1, CAT2, CBP1, CBR1, CCP1, CCS1, CCT8, CDC24, CDC4,
CDC47, CDC48, CDH1, CDR11, CDR2, CEM1, CET1, CGR1, CHO2, CHS3, CHS4, CHT2, CHT3, CIRT4B, CLG1, CLN3, CMK1, CM_00250W, COQ4, COQ6, COX11, COX5, CPH1, CPP1, CPR3,
CPR6, CPY1, CRC1, CRG1, CRP1, CRZ1, CR_00060C_A, CR_00110W_A, CR_00130C_A, NGS1, CR_00220W_A, CR_00290W_A, CR_00690C_A, CR_00890C_A, CR_01420W_A, CR_01720W_A, CR_02390W_A, CR_02570C_A, CR_02670C_A, ATG13, CR_03520C_A, CR_03580C_A, CR_03620C_A, CR_03730C_A, CR_04120C_A,
CR_04280C_A, CR_04760C_A, CR_04870C_A, CR_04880W_A, CR_04940W_A, CR_05350W_A, CR_05480W_A, CR_05540C_A, CR_05750W_A, CR_07200W_A, CR_07250C_A, CR_07260C_A, CR_07640C_A, CR_07700W_A, CR_07840C_A, CR_07910C_A, CR_07920W_A, CR_08000C_A, CR_08040W_A, CR_08130W_A, CR_08190W_A, CR_08200C_A, CR_08290W_A, CR_08300C_A, CR_08330W_A,
CR_08430W_A, CR_08550W_A, CR_08610W_A, CR_08650C_A, CR_08670C_A, CR_08680C_A, CR_08900C_A, CR_08920W_A, CR_08930C_A, CR_09090C_A, CR_09330C_A, UBC7, CR_09500C_A, CR_09530C_A, CR_09750C_A, CR_10020C_A, CR_10290C_A, CR_10510W_A, VPS3, BPL1, CR_10750C_A, CR_10800C_A, CR_10810C_A, CR_10830C_A, CSA1,
CSC25, CST20, CST5, CTA2, CTA4, CTF1, CTN3, CTP1, CTR1, CTR2, CUE5, CYB2, CYP1, CYR1, CYT1, CYT2, DAL9, DAO1, DAP1, DCG1, DCP2, DDR48, DED1, DEM1, DES1,
DFI1, DLD2, DOG1, DOT5, DPP2, ECE1, ECI1, ECM29, ECM331, ECM38, ECM4, ECM42, EFG1, EGD1, EHD3, EMC9, ERG1, ERG10, ERG24, ERG251, ERG3, ERG4, ERG7, ESA1, EST1,
ETR1, FAA2-1, FAA2-3, FAA21, FAB1, FAD1, FAV1, FAV3, FBP1, FCR1, FDH1, FDH3, FGR10, FGR13, FGR27, FGR32, FLO8, FMA1, FMO1, FMP27, FOX2, FOX3, FPG1, FRP1, FRP2,
FUM12, FUR4, GAL1, GAL4, GAT1, GBP2, GCA2, GCD2, GCN20, GCV1, GCV3, GCY1, GDB1, GDH2, GDI1, GEF2, GLC3, GLC7, GLK1, GLK4, GLN3, GLO3, GLT1, GNP1, GPI7,
GRR1, GSH2, GSL2, GST3, GSY1, GUT1, GUT2, GYP1, GYP5, GZF3, HAC1, HAP41, HAP5, HEM1, HEM13, HGT10, HGT14, HGT16, HGT18, HGT19, HGT3, HGT6, HIP1, HIR1, HIS4,
HLJ1, HMS1, BIO5, HNT1, HOS1, HPD1, HRK1, HSP60, HSP70, HSP90, HWP1, HXK1, HXT5, HYR1, ICL1, IDP2, IFA21, IFD3, IFE2, IFF11, IFF3, IFF4, IFF9, IFI3, IFK2,
IFM3, IFU5, IHD1, IML2, INO4, ITS1, ITS2, KAR4, KEL1, KIC1, KIN2, KIP4, KIS1, KIS2, KOG1, KRE9, KRS1, KSP1, LAP3, LAP4, LAP41, LAT1, LEU5, LHS1, LIP4,
LIP5, LPI9, LPT1, LSC1, LSC2, LYP1, LYS142, LYS143, LYS2, MAC1, MAE1, MAF1, MAL2, MCR1, MDG1, MDH1-3, MDS3, MED15, MEP2, MET1, MET2, MET6, MET8, MHP1, MIG1,
MKC1, MKK2, MLH3, MLS1, MMD1, MODF, MPS1, MRP17, MRR2, MRS4, MSB2, MSH2, MSN4, MSO1, MTS1, MUC1, MUM2, MUQ1, NAD4, NAG1, NAG3, NAG6, NAT5, NCP1, NCR1,
NDT80, NGT1, NIK1, NIT2, NMT1, NOP13, NOT5, NRP1, NSP1, NUC2, NUP159, NUP82, OBPA, OFI1, OFR1, OLE1, OPT4, OPT7, ORF298, OSM1, OSM2, OYE22, OYE32, PAD1, PAN1,
PAP1, PCK1, PDK2, PDX3, PEP7, PEX1, PEX12, PEX13, PEX19, PEX2, PEX3, PEX4, PEX5, PEX6, PEX7, PEX8, PFK2, PGA10, PGA18, PGA23, PGA32, PGA33, PGA34, PGA4, PGA45,
PGA49, PGA54, PGA56, PGA7, PGI1, PGK1, PHB1, PHHB, PHO86, PHR1, PHR2, PHR3, PIN3, PMA1, PMR1, PMT2, PMT6, POL3, POR1, POS5, POT1, POT1-2, POX1-3, PPE1, PRB1,
PRE6, PRO1, PRO2, PRO3, PRP13, PRP8, PRR2, PSD1, PST1, PST2, PTC1, PTC5, PTC6, PTC7, PTK2, PUF3, PUT2, PXA1, PXA2, QCR8, QDR1, RAD23, RAD3, RBK1, RBR3,
RBT4, RBT5, RCT1, RDH54, RDN18, RDN25, RDN58, REG1, REP1, RFG1, RGA2, RIB1, RIB3, RIB5, RIM15, RIM8, RIT1, RLM1, ROT2, RPL12, RPL16A, RPL2, RPL23A, RPL28, RPL29,
RPL30, RPL32, RPL39, RPL40B, RPO21, RPP1A, RPP2A, RPP2B, RPS12, RPS14B, RPS15, RPS16A, RPS19A, RPS20, RPS21, RPS42, RPS4A, RPT2, RPT5, RRNS, RSN1, RSP5, RTS1, RXT3, SAC6,
SAC7, SAM35, SAP2, SAP3, SAP4, SAP6, SCO1, SCR1, SCS7, SCT2, SDH1, SDH12, SDH4, SDS24, SEC10, SEC24, SEC3, SEC6, SEC61, SET1, SET3, SFC1, SFL2, SGE1, SGS1,
SHA3, SHE9, SHY1, SIP5, SKI2, SKI8, SKN7, KER1, SMF3, SMI1, SMP2, SNF1, SNF5, SNG3, SNR52, SOD2, SOD4, SOD5, SOD6, SPL1, SPO7, SPS20, SPT6, SRB1, SRO77,
SRV2, SSB1, SSD1, SSK1, SSN6, SSR1, SSU81, SSY5, STB3, STD1, STE18, STE50, STF2, STP2, STT4, STV1, SUA72, SUN41, SUT1, SWI1, SYS1, TAF145, TAL1, TAR1, TAZ1,
TBF1, TCC1, TCO89, TEC1, TEL1, TES15, TFS1, THI13, TIM22, TIM44, TIM54, TIM8, TIP120, TLO10, TLO34, TLO4, TLO8, TLO9, TNA1, TOA2, TOK1, TOR1, TOS1, TPI1, TPS2,
TPS3, TRP1, TRP5, TRP99, TRY5, TSM1, TUP1, UBC15, UBC4, UBI3, UBI4, UBP13, UBR1, UCF1, UEC1, UGA1, UGA11, UGA2, UGA3, UME6, UPC2, UTP9, VAN1, VCX1, VID27,
VPS13, VPS17, VPS2, VPS70, WAR1, WHI3, WOR3, WOR4, WSC1, XYL2, YCK2, YHB1, YME1, YVC1, ZCF15, ZCF16, ZCF21, ZCF22, ZCF23, ZCF24, ZCF32, ZCF38, ZCF5, ZDS1, ZNC1,
ZSF1, tD(GUC)5, tG(CCC)1, tL(AAG)2, tM(CAU)3, tP(UGG)1, tR(CCG)1, tV(UAC)1

RNA-seq analysis - WT vs TF Deletion (indirect evidence; PMID 31961865). Strain CW542. Condition: Grown in a YPD medium for 4 h shaking at 225 rpm at 37°C. Transcription factor gene deletion. Genes positively regulated (1066):
AAH1, AAT22, ABP2, ACB1, ACE2, ADE4, AIP2, ALG11, ALG5, ALG8, ALO1, AMN1, AOX1, AOX2, APA2, APL2, APL5, APN2, APT1, AQY1, ARC15, ARC18, ARC19, ARC35, ARF3,
ARG1, ARG2, ARG4, ARG5,6, ARG8, ARL1, ARO10, ARO3, ARO4, ARO9, ARP8, ARP9, ARR3, ASE1, ASR2, ATF1, ATG9, ATO1, ATP20, ATP7, ATX1, AVT4, AXL1, BAT21, BAT22,
BET4, BFR1, BIG1, BMS1, BUB2, BUD16, BUD5, BUL1, BUL4, C1_00270W_A, C1_00370W_A, C1_00450C_A, C1_00470C_A, C1_00700W_A, C1_00810W_A, C1_00820W_A, C1_00860W_A, C1_00980W_A, C1_01090C_A, C1_01580W_A, C1_01610C_A, C1_01620C_A, C1_01720C_A, C1_01910W_A, C1_02410C_A,
C1_02450C_A, PMP5, C1_02770W_A, C1_02970W_A, ARP7, C1_03600W_A, C1_03790C_A, C1_03910C_A, NUE2, IFD1, C1_04040C_A, C1_04110W_A, C1_04120C_A, C1_04150C_A, C1_04200C_A, C1_04280C_A, C1_04340C_A, C1_04470C_A, C1_04720W_A, C1_04960C_A, C1_04970W_A, C1_05010C_A, C1_05270C_A, C1_05420W_A, C1_05790W_A,
C1_06030C_A, C1_06120C_A, C1_06390W_A, C1_06410W_A, C1_06440C_A, C1_06480C_A, C1_06540C_A, C1_06560W_A, C1_06640C_A, C1_06760C_A, C1_06800W_A, C1_06870C_A, C1_07010W_A, C1_07060C_A, C1_07340W_A, C1_07400C_A, C1_07510W_A, C1_07570C_A, C1_07630W_A, C1_07660W_A, C1_07690C_A, C1_07790C_A, C1_07820W_A, C1_07920W_A, C1_07950C_A,
C1_08080C_A, C1_08630W_A, PRP11, C1_08680C_A, C1_08800W_A, PPR13, C1_08920W_A, C1_09040C_A, MNN47, C1_09300C_A, C1_09330W_A, C1_09390W_A, C1_09610W_A, RFA3, C1_09940W_A, C1_10140C_A, C1_10250C_A, C1_10280C_A, C1_10330C_A, C1_10580C_A, C1_10620W_A, C1_10880W_A, C1_10910C_A, C1_11080W_A, C1_11110C_A,
C1_11270W_A, CIS312, C1_11790W_A, C1_11880W_A, C1_11910W_A, C1_11960C_A, CWP419, C1_12000C_A, C1_12240C_A, C1_12280C_A, C1_12350W_A, C1_12370W_A, C1_12440W_A, C1_12530C_A, MMS2, C1_12660W_A, C1_12670C_A, C1_12690C_A, C1_12760W_A, C1_12820C_A, C1_12910W_A, C1_12950W_A, C1_13000W_A, C1_13240W_A, C1_13250W_A,
C1_13260W_A, C1_13290W_A, C1_13330C_A, C1_13490C_A, C1_13560W_A, C1_13690C_A, C1_14180W_A, C1_14530W_A, C2_00310W_A, C2_00860C_A, C2_00940W_A, C2_01030W_A, C2_01190C_A, C2_01220W_A, C2_01240C_A, C2_01260W_A, RPN9, C2_01440C_A, C2_01570W_A, C2_01630W_A, C2_01750C_A, C2_01760C_A, C2_01820C_A, C2_01910W_A, C2_02080W_A,
C2_02090W_A, C2_02110C_A, C2_02120W_A, C2_02150C_A, C2_02270C_A, C2_02280W_A, C2_02310W_A, C2_02540W_A, C2_02550C_A, ERI1, C2_02930C_A, C2_02960C_A, C2_03560C_A, MNN42, MNN41, C2_04000C_A, C2_04120C_A, TIF33, C2_04380C_A, C2_04400W_A, C2_04700C_A, C2_04730W_A, C2_04740C_A, C2_04820W_A, C2_04960C_A,
C2_05040C_A, C2_05080C_A, C2_05160C_A, C2_05220C_A, C2_05270W_A, C2_05290C_A, C2_05300C_A, C2_05420C_A, C2_05520W_A, C2_05600W_A, C2_05670C_A, C2_05750W_A, C2_05840W_A, YHC1, C2_06520C_A, C2_06530W_A, C2_06750C_A, C2_06790W_A, C2_06800C_A, C2_06890C_A, C2_07140W_A, C2_07370W_A, C2_07410W_A, C2_07690W_A, C2_08180C_A,
C2_08200W_A, C2_08460C_A, C2_08530C_A, C2_08690C_A, C2_08840W_A, C2_08910C_A, RPN12, C2_09070C_A, C2_09160W_A, C2_09180W_A, C2_09240C_A, C2_09310C_A, C2_09480W_A, C2_09550C_A, C2_09560C_A, C2_09630C_A, C2_09660W_A, COE1, C2_09830C_A, C2_09870W_A, C2_09930W_A, PPR7, ECS1, C2_10170C_A, C2_10200W_A,
C2_10320C_A, MIG2, C2_10800W_A, C3_00660W_A, C3_00830C_A, C3_01070C_A, C3_01150C_A, C3_01170W_A, C3_01310W_A, C3_01430W_A, C3_01440C_A, SCM3, C3_01850W_A, C3_01900C_A, C3_01950C_A, C3_02040C_A, C3_02140C_A, C3_02210C_A, C3_02290W_A, C3_02350W_A, C3_02410C_A, PET111, YSY6, C3_02620C_A, C3_02660W_A,
C3_02690C_A, C3_02720W_A, C3_03310C_A, C3_03380W_A, C3_03430C_A, C3_03510C_A, C3_04120C_A, C3_04590W_A, C3_04620C_A, C3_05120C_A, C3_05280C_A, C3_05290C_A, C3_05320W_A, C3_05440C_A, C3_05450C_A, C3_05460W_A, C3_05510W_A, C3_05790C_A, C3_06050C_A, C3_06540C_A, C3_06660C_A, C3_06670C_A, C3_06750W_A, C3_06800C_A, IML3,
C3_06920W_A, C3_06950W_A, C3_06970W_A, C3_07030C_A, C3_07110W_A, C3_07130W_A, C4_00380W_A, C4_00410W_A, C4_00580W_A, C4_00610W_A, C4_00710W_A, C4_00800W_A, C4_00880W_A, C4_00940W_A, C4_01120C_A, C4_01280C_A, C4_01310W_A, C4_01430C_A, C4_01460C_A, C4_01470W_A, C4_01500W_A, C4_01580C_A, C4_01590C_A, C4_01600C_A, C4_01610C_A,
C4_01620C_A, C4_01660W_A, TAP42, C4_01730C_A, C4_01760W_A, C4_01800W_A, C4_01840C_A, C4_02090C_A, C4_02170C_A, C4_02340W_A, C4_02450W_A, C4_02460W_A, PRE7, C4_02520C_A, C4_02700W_A, C4_02770C_A, C4_02880C_A, C4_03080W_A, C4_03090W_A, C4_03320W_A, C4_03370C_A, C4_03410W_A, C4_03690C_A, C4_03710C_A, C4_03740W_A,
C4_03780C_A, C4_03830W_A, C4_03880W_A, C4_03960W_A, C4_04160W_A, C4_04180C_A, C4_04270W_A, C4_04500C_A, C4_04760C_A, C4_04810C_A, C4_04820C_A, C4_04990C_A, C4_05160C_A, C4_05230C_A, C4_05260W_A, C4_05310W_A, C4_05330C_A, C4_05340W_A, C4_05650W_A, C4_06360C_A, SYF1, CCJ1, C4_06670W_A, C4_06710W_A, C4_06940C_A,
C4_06950W_A, C4_06960W_A, C5_00840W_A, C5_01050C_A, PPR4, C5_01160C_A, C5_01590W_A, C5_01610W_A, C5_01710C_A, C5_01730W_A, C5_02070C_A, C5_02280C_A, C5_02390C_A, C5_02590C_A, C5_02740W_A, C5_02920W_A, C5_02980C_A, C5_02990W_A, C5_03100C_A, C5_03300C_A, C5_03410C_A, C5_03440W_A, C5_03510C_A, C5_03530C_A, C5_03740W_A,
C5_03770C_A, C5_03810C_A, C5_03920C_A, C5_03970W_A, C5_04030W_A, C5_04290C_A, C5_04480C_A, C5_04530W_A, C5_04610W_A, C5_04720C_A, C5_04860C_A, C5_04890C_A, C5_04910W_A, C5_04950C_A, C5_04990W_A, MSS2, C5_05180W_A, C5_05250C_A, C6_00550W_A, C6_00560W_A, C6_00680C_A, C6_00760W_A, C6_01090C_A, C6_01130W_A, C6_01220C_A,
C6_01330C_A, C6_01350W_A, C6_01360W_A, C6_01370W_A, C6_01460C_A, C6_01470W_A, PMP1, C6_01560W_A, CMI1, C6_02190C_A, C6_02230W_A, C6_02250W_A, C6_02330W_A, C6_02350C_A, C6_02370C_A, C6_02430W_A, C6_02450W_A, C6_02460C_A, C6_02470W_A, C6_02690C_A, C6_02720C_A, C6_02930W_A, C6_02940C_A, C6_03070C_A, C6_03110C_A,
EMF1, C6_03210C_A, C6_03390W_A, C6_03540W_A, C6_03590C_A, C6_03730C_A, C6_03800C_A, C6_03950C_A, C6_04060W_A, C6_04070C_A, C6_04080W_A, C6_04180W_A, C6_04320C_A, C6_04340W_A, C6_04370W_A, C7_00240W_A, C7_00350C_A, C7_00410C_A, C7_00760C_A, C7_00770W_A, C7_00850W_A, C7_01020C_A, C7_01160C_A, C7_01190W_A, C7_01260W_A,
C7_01350C_A, QCE1, C7_01390W_A, C7_01400C_A, SPC72, COE2, C7_01610W_A, C7_01710W_A, NSL1, C7_02080W_A, C7_02120C_A, C7_02210W_A, C7_02220C_A, C7_02250W_A, C7_02340C_A, C7_02460C_A, LSM4, C7_02560W_A, C7_02610C_A, C7_02660C_A, C7_02670W_A, EPT1, C7_03030W_A, C7_03230C_A, C7_03380W_A,
C7_03500W_A, C7_03650W_A, C7_03730C_A, C7_03840W_A, C7_03850W_A, C7_03970C_A, C7_03990C_A, C7_04140C_A, CAK1, CAM1-1, CAT8, CCH1, CCT7, CDC28, CDC3, CDC43, CDC53, CDC6, CHR1, CHS7, CIC1, CIP1, CKA2, CKB1, CKB2,
CKS1, CLB2, CMD1, CNB1, COI1, COQ5, COX19, COX6, COX9, CPA1, CPA2, CRH11, CRM1, CRZ2, CR_00310C_A, CR_00430C_A, CR_00460C_A, CR_00470W_A, CR_00570W_A, CR_00670C_A, CR_01020C_A, PRP40, CR_01070W_A, CR_01080W_A, CR_01180W_A,
CR_01320C_A, CR_01410C_A, GPI15, CR_01550C_A, CR_01560W_A, CR_01570W_A, CR_01600C_A, CR_01950W_A, CR_02060W_A, CR_02270C_A, CR_02470W_A, NUE1, CR_02630C_A, CR_02700W_A, CR_02880W_A, CR_02890C_A, CR_03120W_A, CR_03160W_A, CR_03230W_A, CR_03240C_A, CR_03740C_A, CR_03760W_A, CR_03940W_A, CR_03950W_A, CR_04160C_A,
CR_04410W_A, CR_04580W_A, CR_04650W_A, CR_04710W_A, CR_04750W_A, CR_04830C_A, CR_04850C_A, CR_05030W_A, SAP155, CR_05130C_A, CR_05210W_A, CR_05310W_A, CR_05500C_A, CR_05760C_A, CR_05840W_A, CR_05880W_A, VPS75, CR_05910W_A, CR_06140W_A, CR_06190C_A, CR_06230W_A, CR_06330C_A, CR_06430W_A, CR_06450W_A, CR_06500C_A,
CR_06530W_A, CR_06550C_A, CR_06620W_A, CR_06650C_A, CR_06840W_A, CR_06920W_A, ORC5, CR_07020W_A, CR_07080W_A, CR_07160C_A, CR_07320C_A, CR_07470W_A, CR_07480W_A, CR_07740W_A, DBP6, CR_08580C_A, SLP3, CR_09010C_A, CR_09060W_A, CR_09510C_A, CR_09590W_A, CR_09660W_A, CR_09740W_A, CR_09800C_A, CR_09930W_A,
CR_10120C_A, CR_10190C_A, CSE4, CSH1, CSI2, CWH8, CYC1, CYS4, DAG7, DAP2, DBP3, DCC1, DIM1, DOA4, DPB2, DPM3, DPP3, DRE2, DSE1, DTD2, DUG3, DUN1, DUR3, EBP7, ECM15,
ELC1, EMP70, ENA2, END3, ENP1, ENP2, ERB1, ERD1, ERG20, ERG25, ERG26, ERG6, ERG9, ERO1, ERV1, ERV29, ESP1, FAD2, FCY21, FCY24, FEN1, FEN12, FET31, FET34, FGR28,
FGR29, FRE10, FRE30, FTH2, FTR1, FUM11, FUR1, FYV5, GCN4, GCS1, GEA2, GIR2, GIT1, GIT2, GIT3, GLG2, GLN1, GLO1, GLX3, GOR1, GPD1, GPI1, GPI13, GPM2, GPX3,
GRP2, GSG1, GST2, GTR1, GYP7, HAM1, HAS1, HAT1, HCA4, HDA1, HEM4, HFL2, HGH1, HGT8, HHF1, HIS1, HIS3, HIS5, HIS7, HIT1, HOM2, HOM3, HOM6, HOS2, HSM3,
HSP21, HSP78, HST1, HSX11, HTA3, HUT1, IDI1, IFA14, IFD6, ILV1, ILV5, IMG2, IMP4, IPK1, IPT1, ISY1, JAB1, JEM1, JIP5, KAP120, KRR1, KTR4, LAC1, LAG1, LEA1,
LEU2, LEU4, LHP1, LIG1, LPG20, LTE1, LYS1, LYS22, LYS5, MAK16, MAK32, MCD4, MCI4, MDJ1, MDJ2, MDL2, MDM10, MDR1, MEA1, MED14, MED5, MEP1, MES1, MET10, MET14,
MET18, MET28, MET3, MIA40, MNN11, MNN26, MNN4, MOH1, MON2, C5_01700W_A, MRE11, MRF1, MRP20, MRP7, MRPL10, MRPL27, MRPL3, MRPL33, MRPL37, MRPL40, MRPL6, MRPS9, MRT4, MRV2, MRV8,
MSH3, MSI3, MSS116, MSU1, MTLA1, MTO1, MXR1, MYO1, MYO2, NAN1, NAP1, NAT2, NAT4, NCE103, NDE1, NEP1, NHP2, NIP1, NMD5, NOG1, NOG2, NOP15, NOP4, NOP8, NPL6,
NTH1, NUO1, NUP84, OCA1, OPI3, OPT1, PAM16, PAM17, PCL5, PCT1, PDB1, PDC11, PDX1, PEP8, PET100, PEX17, PGA1, PGA13, PGA19, PGA26, PGA31, PGA38, PGA53, PGA62, PHO113,
PHO13, PHO15, PHO84, PHO87, PHO89, PIM1, PIR1, PLC1, PMI1, PMM1, PMS1, POL30, POL5, POL93, PPR1, PPT1, PPZ1, PRE10, PRE3, PRE8, PRN3, PRN4, PRP39, PRP5, PRS,
PRT1, PSF2, PSY2, PTP2, PUP3, PUS7, PYC2, QCR9, RAD2, RAD59, RAM2, RAP1, RAS1, RBP1, RFC3, RDI1, REI1, RFC2, RHD1, RHR2, RIB4, RIC1, RMP1, RMS1, RNA1,
ROB1, ROT1, RPA12, RPB11, RPB7, RPC19, RPC31, RPC40, RPC53, RPD31, RPF1, RPF2, RPL20B, RPL35, RPL7, RPN4, RPP1, RPS27A, RPS3, RPS30, RRN11, RRP6, RRP8, RRS1, RTA3,
RTA4, RTT101, SAC1, SAL6, SAM37, SAM4, SAM50, SAM51, SAP10, SAP9, SAR1, SAS10, SBA1, SCP1, SCW11, SDA1, SDS22, SEC27, SEF2, SEN15, SEN2, SER2, SER33, SET2, SFH5,
SIK1, SIT1, SIT4, SKP1, SLC1, SMC2, SMC3, SMD2, SMI1B, SMM1, SNP3, SNU114, SOL1, SPB1, SPB4, SPC2, SPC3, SPE1, SPO11, SPP1, SPR28, SSH1, SSN3, SSU1, SSU72,
